SynGO synapse annotation of Gria1
Organism: Rattus norvegicus
Type: Gene Ontology causal activity model
Rationale: GluR1 measured with western blot in presynaptic synaptosome fractions. 8/9/2017 Pim - Experiments involve quantification of plasma membrane/surface levels of receptors via biotinylation assay. - Based on the known transmembrane topology of the protein, the "integral component of ... membrane" term was chosen.. Experimental description: Slices 400 lm thick were prepared from cortex and hippocampi of adult Wistar rats
Gene products: Gria1

Annotated activities:
1. activity of Gria1 [cell fractionation, immunodetection assay, qualitative western immunoblotting: PMID 16903873]
   occurs in: postsynaptic membrane (part of cerebral cortex) [PMID 16903873]